EC 3.1.1.86: rhamnogalacturonan acetylesterase (BRENDA)

Molgaard, A.; Petersen, J.F.; Kauppinen, S.; Dalboge, H.; Johnsen, A.H.; Navarro Poulsen, J.C. Larsen, S.: Crystallization and preliminary X-ray diffraction studies of the heterogeneously glycosylated enzyme rhamnogalacturonan acetylesterase from Aspergillus aculeatus (1998), Acta Crystallogr. Sect. D, 54, 1026-1029.
Organisms: Aspergillus aculeatus
Protein: rha1 (Q00017)
Post-translational modification: glycoprotein (different glycosylated species with masses that vary between 25.0 and 27.3 kDa)
Crystal structure: hanging-drop vapour-diffusion method
Names used: RGAE

Molgaard, A.; Larsen, S. A branched N-linked glycan at atomic resolution in the 1.12 A structure of rhamnogalacturonan acetylesterase (2001), Acta Crystallogr. Sect. D, 58, 111-119.
Organisms: Aspergillus aculeatus
Protein: rha1 (Q00017)
Post-translational modification: glycoprotein (both of the two putative N-glycosylation sites at Asn104 and Asn182 are glycosylated)
Crystal structure: crystal structure refined to a resolution of 1.12 A using synchrotron data collected at 263 K
Names used: RGAE

Molgaard, A.; Larsen, S. Crystal packing in two pH-dependent crystal forms of rhamnogalacturonan acetylesterase (2004), Acta Crystallogr. Sect. D, 60, 472-478.
Organisms: Aspergillus aculeatus
Protein: rha1 (Q00017)
Post-translational modification: glycoprotein
Crystal structure: crystallized in two crystal forms, an orthorhombic and a trigonal crystal form. In the orthorhombic crystal form, the covalently bound carbohydrate at one of the two N-glycosylation sites is involved in crystal contacts. The orthorhombic crystal form is obtained at pH 5.0 and the trigonal crystal form at pH 4.5
Names used: RGAE

Langkilde, A.; Kristensen, S.M.; Lo Leggio, L.; Molgaard, A.; Jensen, J.H.; Houk, A.R.; Navarro Poulsen, J.C.; Kauppinen, S.; Larsen, S. Short strong hydrogen bonds in proteins: a case study of rhamnogalacturonan acetylesterase (2008), Acta Crystallogr. Sect. D, 64, 851-863.
Organisms: Aspergillus aculeatus
Protein: rha1 (Q00017)
Crystal structure: vapour-diffusion method, the crystal structure of rhamnogalacturonan acetylesterase D192N is determined to 1.33 A resolution and refined to an R value of 11.6% for all data. The structure is virtually identical to the high-resolution (1.12 A) structure of the wild-type enzyme except for the interactions involving the mutation and a disordered loop
Names used: RGAE

Kauppinen, S.; Christgau, S.; Kofod, L.V.; Halkier, T.; Dörreich, K.; Dalboge, H. Molecular cloning and characterization of a rhamnogalacturonan acetylesterase from Aspergillus aculeatus. Synergism between rhamnogalacturonan degrading enzymes (1995), J. Biol. Chem., 270, 27172-17178.
Organisms: Aspergillus aculeatus
Protein: rha1 (Q00017)
Natural substrates and products: acetylated rhamnogalacturonan I + H2O -> acetate + deacetylated rhamnogalacturonan I (the enzyme acts in synergy with rhamnogalacturonase A as well as rhamnogalacturonase B from Aspergillus aculeatus in the degradation of apple pectin rhamnogalacturonan)
Substrates and products: acetylated rhamnogalacturonan I + H2O -> acetate + deacetylated rhamnogalacturonan I (the recombinant enzyme releases about 60% of the total amount of saponifiable acetyl esters); native and recombinant enzyme do not release acetate from acetylated xylan or mannan
Specific activity: 1 µmol/min/mg (pH 6.0, 30°C)
Expression: down-regulated (the expression of rhamnogalacturonan degrading enzymes by Aspergillus aculeatus is regulated at the level of transcription and is subjected to carbon catabolite repression by glucose)
Post-translational modification: glycoprotein (the enzymes are heterogeneously glycosylated. The glycan moieties on native and recombinant enzyme are structurally different)
Subunits: x * 26350, calculated from sequence
Molecular weight: 26350 Da (x * 26350, calculated from sequence)
pH optimum: 3.5-6 (upon prolonged incubation the recombinant enzyme hydrolyses acetyl groups from modified hairy regions from apples to the same extent at pH 3.5 as at pH 6.0); 6
Temperature optimum: 40 °C
Cloning: overexpressed in Aspergillus oryzae
Purification: recombinant enzyme
Names used: RGAE

Molgaard, A.; Kauppinen, S.; Larsen, S. Rhamnogalacturonan acetylesterase elucidates the structure and function of a new family of hydrolases (2000), Structure, 8, 373-383.
Organisms: Aspergillus aculeatus
Protein: rha1 (Q00017)
Natural substrates and products: acetylated rhamnogalacturonan I + H2O -> acetate + deacetylated rhamnogalacturonan I (the deacetylation of the backbone by rhamnogalacturonan acetylesterase is an essential prerequisite for the subsequent action of the enzymes that cleave the glycosidic bonds)
Crystal structure: crystals used for structure determination are grown in 1.4 M Li2SO4, 0.1 M Na acetate pH 5.0 with a protein concentration of 40 OD280. The crystals belong to the space group P212121 with a = 52.14 A, b = 56.87 A and c = 71.89 A and one molecule in the asymmetric unit.The structure of RGAE is determined at 1.55 A resolution. RGAE folds into an alpha/beta/alpha structure. The active site of RGAE is an open cleft containing a serine-histidine-aspartic acid catalytic triad. The position of the three residues relative to the central parallel beta sheet and the lack of the nucleophilic elbow motif found in structures possessing the alpha/beta hydrolase fold shows that RGAE does not belong to the alpha/beta hydrolase family
Names used: RGAE

Kitamoto, N.; Yoshino-Yasuda, S. Sequence analysis and heterologous expression of two rhamnogalacturonan acetylesterase genes (Asrgae1 and Asrgaea2) from a Shoyu Koji mold, Aspergillus sojae KBN1340 (2015), Food Sci. Technol. Res., 21, 665-670 .
Organisms: Aspergillus sojae, Aspergillus sojae KBN1340
Protein: A0A0H5ARE0, A0A0H5AU14 [Aspergillus sojae, Aspergillus sojae KBN1340]
Localisation: extracellular (the enzyme is secreted) [Aspergillus sojae]
Subunits: x * 28000, SDS-PAGE [Aspergillus sojae]; x * 33000, SDS-PAGE [Aspergillus sojae]; x * 24415, calculated from sequence [Aspergillus sojae]; x * 25015, calculated from sequence [Aspergillus sojae]
Molecular weight: 24415 Da (calculated from sequence) [Aspergillus sojae]; 25015 Da (calculated from sequence) [Aspergillus sojae]; 28000 Da (SDS-PAGE) [Aspergillus sojae]; 33000 Da (SDS-PAGE) [Aspergillus sojae]
Cloning: expression in Aspergillus oryzae [Aspergillus sojae]
Names used: Asrgae1 [Aspergillus sojae]; Asrgae2 [Aspergillus sojae]